Reaction: 5-Carboxy-2-methyl-3-oxopentanoyl-CoA <=> Propanoyl-CoA + Succinyl-CoA
KEGG reaction R13488

## Equation
5-Carboxy-2-methyl-3-oxopentanoyl-CoA <=> Propanoyl-CoA + Succinyl-CoA

## Compounds
* Succinyl-CoA (C00091, C25H40N7O19P3S)
* Propanoyl-CoA (C00100, C24H40N7O17P3S)
* 5-Carboxy-2-methyl-3-oxopentanoyl-CoA (C23026, C28H44N7O20P3S)

## Substrate-product pairs
* Propanoyl-CoA / 5-Carboxy-2-methyl-3-oxopentanoyl-CoA (RC00405)

## Pathways
* Steroid degradation (map00984)
* Microbial metabolism in diverse environments (map01120)

## Comment
* unclear reaction
* beta-oxidation
